Curated chemical-gene interactions, Comparative Toxicogenomics Database
Organism: Rattus norvegicus

The compound deficiency results in decreased expression of mRNA:
- Gabra1, Gabrb2, Gabrg2 (PMID 11804615)

The compound deficiency results in increased expression of mRNA:
- Gabra4, Gabrb1 (PMID 11804615)

The compound affects the expression of mRNA:
- Sstr3 (PMID 16162846)

Interactions in context:
- the compound inhibits the reaction [Chlorpromazine results in decreased activity of CAT] (PMID 17513028)
- the compound inhibits the reaction [Haloperidol results in decreased activity of CAT] (PMID 17513028)
- GABRA1 protein results in increased susceptibility to the compound (PMID 16630580)
- [tert-butyl beta-carboline-3-carboxylate binds to and results in decreased activity of GABRA1 protein] which results in decreased susceptibility to the compound (PMID 15698896)
- the compound binds to and results in increased activity of GABRA1 protein (PMID 15698896)
- the compound promotes the reaction [bisphenol A promotes the reaction [SST binds to SSTR2 protein alternative form]] (PMID 12060835)
- the compound promotes the reaction [SST binds to SSTR2 protein alternative form] (PMID 12060835)
- the compound affects the reaction [bisphenol A affects the expression of SSTR3 mRNA] (PMID 16162846)

Effects on cell and tissue processes:
- the compound results in increased inhibitory postsynaptic potential, in Amygdala (PMID 14654092)
- the compound inhibits the reaction [Chlorpromazine results in increased membrane lipid catabolic process], in Corpus Striatum (PMID 17513028)
- the compound inhibits the reaction [Haloperidol results in increased membrane lipid catabolic process], in Corpus Striatum (PMID 17513028)

Compound: Zolpidem (MeSH D000077334)
